Type: protein
Organism: Homo sapiens

Curated causal relations that act on it:
AKT (protein family: AKT1, AKT2, AKT3) up-regulates [this protein] by phosphorylation at Thr492 (PSHDRSRtVSASSTG).
  Evidence (PMID 19592491; Homo sapiens, neuron, brain): Here we show that [this protein], a protein kinase specific for the serine/arginine (sr) family of splicing factors, triggers cell cycle progression in neurons and induces apoptosis through regulation of nuclear cyclin d1. Akt phosphorylates [this protein] on thr-492 and promotes its nuclear translocation leading to cyclin d1 up-regulation, cell cycle reentry, and neuronal apoptosis.

AKT1 (RAC-alpha serine/threonine-protein kinase) up-regulates [this protein] by phosphorylation at Thr492 (PSHDRSRtVSASSTG).
  Evidence (PMID 19592491; Homo sapiens, neuron, brain): Here we show that [this protein], a protein kinase specific for the serine/arginine (sr) family of splicing factors, triggers cell cycle progression in neurons and induces apoptosis through regulation of nuclear cyclin d1. Akt phosphorylates [this protein] on thr-492 and promotes its nuclear translocation leading to cyclin d1 up-regulation, cell cycle reentry, and neuronal apoptosis.

CSNK1A1 (Casein kinase I isoform alpha) up-regulates the activity of [this protein] by phosphorylation at Ser497 (SRTVSASsTGDLPKA).
  Evidence (PMID 29153836; Homo sapiens, HEK-293 cell; no): Here, we demonstrate that mTORC1 promotes lipid biogenesis via [this protein], a key regulator of RNA-binding SR proteins. mTORC1-activated S6K1 phosphorylates [this protein] at Ser494, which primes Ser497 phosphorylation by CK1. These phosphorylation events promote [this protein] nuclear translocation and phosphorylation of SR proteins.

RPS6KB1 (Ribosomal protein S6 kinase beta-1) up-regulates the activity of [this protein] by phosphorylation at Ser494 (HDRSRTVsASSTGDL).
  Evidence (PMID 29153836; Homo sapiens, HEK-293 cell; no): Here, we demonstrate that mTORC1 promotes lipid biogenesis via [this protein], a key regulator of RNA-binding SR proteins. mTORC1-activated S6K1 phosphorylates [this protein] at Ser494, which primes Ser497 phosphorylation by CK1. These phosphorylation events promote [this protein] nuclear translocation and phosphorylation of SR proteins.
  Evidence (PMID 35674408; Homo sapiens): Altogether, these results identify S6K1-phosphorylated [this protein] as an essential mediator of IGF1-stimulated SG formation in hPDAC cells. The nodes of the core SG network are known to contribute to SG formation to varying degrees and it is possible that S6K1-stimulated [this protein] may impact their contribution; this is consistent with the predicted model whereby SG assembly is subject to regulation by positive and negative cooperativity of extrinsic factors with the core network interactions (14).

YWHAB (14-3-3 protein beta/alpha) down-regulates [this protein] by binding; target modified by phosphorylation:Thr492.
  Evidence (PMID 19592491; Homo sapiens): 14-3-3 interacts with akt-phosphorylated [this protein] and blocks its nuclear translocation. kt phosphorylates [this protein] on Thr-492 and promotes its nuclear translocation leading to cyclin D1 up-regulation, cell cycle reentry, and neuronal apoptosis. In addition, [this protein] phosphorylates SC35 and, thus, inactivates p53, resulting in cyclin D1 up-regulation. 14-3-3 binding to [this protein], regulated by Akt phosphorylation, inhibits these events.

Regulated entity: SRPK2
Identifier: P78362
Protein name: SRSF protein kinase 2